Reaction: androst-4-ene-3,17-dione [side 1] = androst-4-ene-3,17-dione [side 2]
Mass and charge balanced. Transport between compartments.
Compounds:
- androst-4-ene-3,17-dione (MNXM730402; chebi:16422), C19H26O2, charge 0, SMILES C[C@]12CCC(=O)C=C1CC[C@@H]1[C@@H]2CC[C@]2(C)C(=O)CC[C@@H]12

The same reaction in each source database:
- BiGG: Androst-4-ene-3,17-dione [model boundary] = Androst-4-ene-3,17-dione [extracellular]
- ModelSEED: Androstenedione [inside] = Androstenedione [outside]

Names: Exchange of Androst-4-Ene-3, 17-Dione; TR_met131_c_m; TR_met131_c_x

Source identifiers: BiGG EX_andrstndn_e, ModelSEED rxn32183, ModelSEED rxn32199
MetaNetX MNXR180114
